SynGO synapse annotation of SWAP70
GO-CAM causal activity model. Organism: Homo sapiens.
Rationale: Figure 11b,c: immunofluorescence imaging of cultured hippocampal neurons showed overexpressed SWAP70 was slightly enriched in dendritic spines when expressed as an mCherry fusion protein in neurons.. Experimental description: M&M: "Briefly, the hippocampi of embryonal day 17 Wistar rat fetuses of either sex were dissected and brains obtained." "mCherry-tagged SWAP-70, myosin IXb, and myosin IIb constructs were kind gifts from Martin Bähler (SWAP-70 and Myosin IXb, WestfalianWilhelms-University, Münster, Germany) and Alan Rick Horwitz (MHCIIb, University of Virginia, USA)." Human protein was overexpressed, also for mutated sequence (Figure 11a)

Annotated activities:
1. activity of SWAP70 [cell-based assay, confocal microscopy, over expression analysis: PMID 30123108]
   occurs in: postsynapse (part of hippocampal formation) [PMID 30123108]

Gene products: SWAP70